SMPD2 (Homo sapiens): relations recorded in HumanCyc
Pathway Commons derived these pairs by rule from the database's reactions. Any PMIDs belong to those reactions, and may not test the pair.

SMPD2 catalyses a step that follows the step catalysed by SAMD8; SGMS1 [PMID 1313189, 7523573, 10200443, 11031259, 11777929, 15271800 and 2 more]; SGMS2.
SMPD2 catalyses a step that precedes the step catalysed by ASAH2 [PMID 9520418, 10823942, 12566438, 12885774, 15458386, 15845354 and 1 more]; CERK [PMID 9520418, 10823942, 11956206, 12566438, 12885774, 15458386 and 2 more]; PCYT1A [PMID 7918629]; PCYT1B; PHOSPHO1 [PMID 15175005]; SAMD8; SGMS1 [PMID 1313189, 7523573, 10200443, 11031259, 11777929, 15271800 and 2 more]; SGMS2 [PMID 4339164, 4817756, 9520418, 10823942, 12566438, 12885774 and 6 more].
SMPD2 controls consumption of sphingomyelin d18:1(1+).
SMPD2 controls production of ceramide [PMID 20518072]; choline phosphate(1-) [PMID 9520418, 10823942, 12566438, 12885774, 15458386].